Pathway figure: Signaling pathways behind the role of CRP in cancer-induced muscle wasting
Paper: Revisiting the clinical usefulness of C-reactive protein in the set of cancer cachexia. Patrícia Tavares, et al. Porto Biomed J. 2021 Jan-Feb;6(1):e123. PMC8055485, F1
Text mining of the figure suggests these Homo sapiens genes: CRP, IGF1, IGF1R, IRS1, STAT3, RELA, REL, FOXO3, MTOR, RPS6, EIF4E
Text mining of the figure suggests these Mus musculus genes: Crp, Socs3, Stat3, Rela, Rel, Foxo3, Mtor, Rps6, Eif4e, alp, Rictor

Caption: An overview of the signaling pathways behind the role of CRP in cancer-induced muscle wasting. Pro-inflammatory cytokines drive the synthesis of CRP by the liver. The pro-inflammatory properties CRP are associated to the spread of pro-inflammatory cytokines synthesis, which act on skeletal muscle, activating specific signaling pathways such as STAT and NF-kB pathways. These pathways activate the expression of E3 ligases from the UPP. Concomitantly, the Akt/mTOR pathway is downregulated. Thus, FOXO3 phosphorylation is suppressed, allowing its translocation to the nucleus where it regulates the expression of atrogin and MuRF1. The direct effect of CRP was reported and seems to occur through the inhibition of Akt signaling; however, the mechanisms involved are not known (figure produced using Servier Medical Art). Akt = protein kinase B, ALP = autophagy-lysosome pathway, FOXO3 = forkhead box O3, Glc = glucose, gp130 = glycoprotein 130, IGF-1 = insulin-like growth factor 1, IGF-1R = IGF-1 receptor, IkB = inhibitor of kappa B, IL = interleukin, IL-1R = IL-1 receptor, IL-6R = IL-6 receptor, IRS-1 = insulin receptor substrate 1, JAK = Janus Kinase, LC3 = microtubule-associated protein 1 light chain 3, mCRP = monomeric CRP, pCRP = pentameric CRP, PI3K = phosphoinositide 3-kinases, STAT3 = activator of transcription 3, TNF-αR = TNF-α receptor, UPP = ubiquitin-proteasome pathway.
